Curated chemical-gene interactions, Comparative Toxicogenomics Database
Organism: Chironomus riparius

The compound affects the expression of mRNA:
- SOD1, SOD2 (PMID 22710426)

The compound results in decreased activity of protein:
- ACHE (PMID 24211793)

Interactions in context:
- Atrazine promotes the reaction [the compound results in decreased activity of ACHE protein] (PMID 24211793)
- terbutylazine promotes the reaction [the compound results in decreased activity of ACHE protein] (PMID 24211793)

Compound: Chlorpyrifos (MeSH D004390)
